One lipid class (a kind of 1(3)-O-(alk-1-enyl)-glycerol), from SwissLipids.
SMILES: OC[C@H](O)COC=C/[*]

This is 1-O-(alk-1Z-enyl)-sn-glycerol.